# GLIS3 (GLIS family zinc finger 3)

Organism: Homo sapiens
Source: OmniPath curated transcription factor targets

Targets, with the resources that list them (1):
- INS (insulin): CollecTRI, DoRothEA, ExTRI, GEREDB, NTNU.Curated, TRRUST; PMID 19264802, 19805515, 21543335, 23856252, 23927931
